Organism: Homo sapiens
Source: DisGeNet, disease

Members (8):
- APP, CP, DNMT1, GRN, MAPT, SLC6A3, SLC9A8, TREM2

Category: Senile Paranoid Dementia